Pathway figure: EP receptor intracellular signaling pathway and its effects on HFL-1 cell migration
Paper: Prostaglandin E2 Inhibits Human Lung Fibroblast Chemotaxis through Disparate Actions on Different E-Prostanoid Receptors. Ying-Ji Li, et al. Am J Respir Cell Mol Biol. 2011 Jan;44(1):99-107. PMC3028259, F8
Candidate Homo sapiens genes, from OCR of the figure and alias matching: ADCY2, ADCY6, PRKACA, ADCY3, ADCY5, ADCY1, PRKAR2B, PRKAR1A, PIK3CG, PIK3CA, PIK3R5, RHOD, PTGER4, ADCY8, PIK3R3, ADCY9, PRKACB, PRKACG, PRKAR1B, PRKAR2A, PTGER3, PIK3R6, PIK3R4, PIK3CD, GNAT1, ADCY7, PIK3CB, CA1, PTGER1, ADCY4, ADCY10, GNAI2, GNAZ, GNAL, GNAS, GNAT2, GNAI3, GNAI1, GNAT3, GNAO1

Caption: The EP receptor intracellular signaling pathway and its effects on HFL-1 cell migration. PGE2 binds EP1, EP2, EP3, and EP4 receptors, and can either stimulate or inhibit cell migration. AC, adenylyl cyclase; cAMP, cyclic adenosine monophosphate; PKA, protein kinase A; PI3K, phosphatidylinositol-3–kinase; solid line, established signal pathway; dotted line, possible signaling pathway; ↓, inhibit; ↑, stimulate.
